Type: protein
Organism: Homo sapiens

Targets:
[this protein] up-regulates Dendritic_spine_morphogenesis (phenotype). PMID 21068316
[this protein] up-regulates the activity of KIF1A by binding. PMID 30021165

Regulator: TANC2
Identifier: Q9HCD6
Protein name: Protein TANC2